Pathway figure: Double-stranded RNA Interacts with Toll-like Receptor 3 in Driving the Acute Inflammatory Response Following Lung Contusion
Paper: Double-stranded RNA Interacts with Toll-like Receptor 3 in Driving the Acute Inflammatory Response Following Lung Contusion. Madathilparambil V. Suresh, et al. Crit Care Med. ;44(11):e1054-e1066. PMC5069108, F8
Automatic matches of the figure's words to Homo sapiens gene names (unchecked): TLR3, MAPK1, IL1B

Caption: Lung contusion induces alveolar disruption and cellular necrosis. Double stranded (ds) RNA released from the cells are the key ligand for activation of the TLR3, specifically located on the surface of the endosome. Additionally, the injury/inflammation causes a significant surface translocation of TLR3, further amplifying the inflammatory process.The TLR3/TRIF signaling pathway activation in LC is independent of NF-kB and mediated through phosphorylation of p38 MAPK and ERK1/2. The major effect is borne on the alveolar macrophage inducing increased apoptosis and phenotypic alteration. TLR3 recognition of dsRNA (SS) also activates the inflammasome complex via [NLRP-3, IL1 β, IL18] to generate a robust pro-inflammatory response (Figure-8).
